Organism: Salmonella paratyphi A (strain AKU_12601)

Sub-pathway: D-ribose 5-phosphate from D-ribulose 5-phosphate (non-oxidative stage)
Step 1 of 1: Ribose-5-phosphate isomerase A, gene rpiA (SSPA2733), UniProt B5BFM8, EC 5.3.1.6
  aldehydo-D-ribose 5-phosphate = D-ribulose 5-phosphate [RHEA:14657]
  Function: Catalyzes the reversible conversion of ribose-5-phosphate to ribulose 5-phosphate.
  Evidence for the pathway: by sequence model

Sub-pathway: D-ribulose 5-phosphate from D-glucose 6-phosphate (oxidative stage)
Step 2 of 3: 6-phosphogluconolactonase, gene pgl (SSPA1834), UniProt B5BC39, EC 3.1.1.31
  6-phospho-D-glucono-1,5-lactone + H2O = 6-phospho-D-gluconate + H(+) [RHEA:12556]
  Evidence for the pathway: by sequence model

Pathway: pentose phosphate pathway (carbohydrate degradation) in Salmonella paratyphi A (strain AKU_12601).
